Category: Malignant neoplasm of breast
Organism: Homo sapiens
Source: DisGeNet, disease

Members (996):
ABCA3, ABCA4, ABCB1, ABCB10, ABCB6, ABCB8, ABCC1, ABCG2, ABHD12B, ABL1, ABRAXAS1, ACADM, ACAP1, ACCS, ACHE, ACO2, ACTA2, ACVR1, ACY1, ADAM10, ADAM12, ADAMTS1, ADAMTS19, ADAR, ADAT3, ADGRF4, ADHFE1, ADRA1A, AFF1, AFP, AGAP2, AGR2, AHR, AHSA2P, AKAP12, AKAP6, AKAP8, AKAP9, AKT1, AKT2, ALDOA, ALKBH8, ALS2CL, AMFR, ANAPC5, ANGPTL4, ANK1, ANK2, ANKEF1, ANKRD29
ANKRD30A, AP1M1, APC2, APCS, APOBEC3A, APOBEC3B, APOC4, APOL1, APPL1, APRT, AQP8, AR, ARAF, ARAP3, AREG, ARF1, ARFGAP3, ARFGEF2, ARFRP1, ARHGAP11A, ARHGAP29, ARHGDIA, ARHGEF38, ARHGEF4, ARID1A, ARID1B, ARRDC3, ARTN, ASL, ASTN2, ATF2, ATM, ATP2A3, ATP6V0B, ATP7B, ATP8B1, AURKA, AVPR2, B3GALNT2, BAG1, BAP1, BARD1, BAX, BCAR1, BCAR3, BCHE, BCL11A, BCL2, BCL2A1, BCORL1
BEND7, BGN, BIRC2, BIRC5, BMP1, BMP2, BMP4, BMPR2, BOC, BOD1L1, BRAF, BRCA1, BRCA2, BRIP1, BTK, C1QB, C1QBP, C1orf87, C4orf50, C5orf34, CADM1, CASP7, CASP8, CAT, CATSPERE, CAV1, CAVIN1, CBFB, CCL20, CCND1, CCNE1, CCT5, CD109, CD2, CD40, CD74, CDA, CDC27, CDH1, CDH10, CDH2, CDH20, CDH5, CDKN1B, CDKN2A, CDKN2C, CDS1, CELA1, CENPF, CEP85L
CFHR5, CFL1, CFL2, CFP, CHD5, CHEK1, CHEK2, CHRND, CIC, CLASRP, CLCA2, CLCN1, CLDN1, CLDN4, CLIC1, CLIP1, CLPTM1L, CLSPN, CLUL1, CMC2, CNGA2, CNNM4, CNR2, CNTN6, COG3, COL11A1, COL19A1, COL7A1, COLGALT2, COMT, COTL1, CPSF3, CPT1A, CRX, CRYAA, CSF1, CSF1R, CSF2, CSF3, CSNK1D, CST4, CST6, CTIF, CTNNB1, CTU1, CTU2, CUBN, CUL5, CUTC, CUX1
CXCL12, CXCL2, CXCL3, CXCL8, CXCL9, CXCR4, CXCR5, CYB5R4, CYP17A1, CYP19A1, CYP1A1, CYP1B1, CYP24A1, CYP2D6, CYP3A4, DAP3, DAW1, DAZAP1, DBN1, DDIT3, DDO, DDX10, DDX18, DDX3X, DDX59, DEK, DEPP1, DES, DGKE, DGKG, DHFR, DHX32, DIO3, DIP2C, DKK1, DLEC1, DLL1, DLL4, DMD, DNAH9, DNAJC21, DNAJC24, DNASE1L3, DNMT1, DNMT3A, DNMT3B, DOP1A, DPAGT1, DPYD, DSC3
DTX3, DTX3L, DVL3, DYNC2H1, DYSF, E2F1, ECT2, EDNRA, EDNRB, EEF1B2, EEF2, EFCAB13, EFEMP1, EFNA1, EGF, EGFR, EHBP1, EHMT1, EIF2S2, EIF3M, EIF4A2, EIF5, EIF6, ELAPOR1, ELK3, ELP1, ELP3, EMSY, ENO1, ENPEP, ENTREP3, EOMES, EP300, EPB41L3, EPG5, EPHB4, EPOR, ERBB2, ERBB3, ERBB4, ERCC3, ERCC6, EREG, ESR1, ESR2, ESRRA, ETS2, ETV4, EVL, EXO1
EXOC3L1, EZH2, F3, FAAH, FABP4, FABP7, FAM131A, FAM210A, FAM217B, FAM83F, FARP1, FASN, FASTKD3, FBL, FBXO8, FBXW7, FCRL3, FCRL5, FEM1C, FGD5, FGF10, FGF3, FGF4, FGFR1, FGFR2, FHL2, FKBPL, FKTN, FLNA, FLNB, FLT1, FN1, FNDC3B, FOLR2, FOS, FOXA1, FOXM1, FOXP3, FOXP4, FOXQ1, FRMPD1, FSCB, FST, FTO, FUS, FXR1, G3BP2, G6PC1, GAB1, GABRA4
GABRP, GALNT5, GATA3, GDF10, GEN1, GFRAL, GGA1, GGA3, GIMAP1, GJA1, GKN1, GLI1, GNAI2, GNB1L, GOLGB1, GOLIM4, GPC1, GPC2, GPER1, GPI, GPNMB, GPR180, GPR45, GPX1, GPX2, GPX4, GRB7, GRIK2, GRIK3, GRIN2D, GRM6, GSDMB, GSN, GSTP1, GTF2A1, GUCY1A2, GUCY2F, GZMB, H1-2, H2AC21, H2AX, H2BC12, H2BC7, H4C4, HADHB, HDAC4, HDAC7, HDLBP, HEATR9, HELQ
HEPACAM2, HERC2, HES1, HEY1, HEY2, HEYL, HHEX, HIC1, HIF1A, HK3, HLCS, HMMR, HMOX1, HNRNPK, HNRNPL, HNRNPR, HOOK1, HOOK3, HOXA3, HOXA4, HOXB13, HOXB9, HOXD11, HP, HPSE, HRAS, HRG, HSD11B1, HSD17B8, HSP90AA1, HSPA14, HSPA1B, IBSP, ICAM5, IDO1, IFNA2, IFNB1, IFNG, IGBP1, IGF1, IGF1R, IGFBP5, IGFBP7, IKBKB, IL1B, IL1RAPL2, IL24, IL6, INA, INHBE
INPP4B, INPP5K, IRF8, ITGA9, ITSN2, JAG1, JAG2, JAKMIP3, JUN, KALRN, KAT6B, KBTBD8, KCNA5, KCNH1, KCNIP3, KCNJ1, KCNJ15, KCNT2, KDM3A, KDR, KEAP1, KIF16B, KIF6, KIT, KLK10, KLK15, KMT2D, KPNA5, KRAS, KRT14, KRT18, KRT5, KRT76, KRT8, KRTAP10-8, KRTAP20-1, KRTAP21-1, KTN1, LAMA2, LAMTOR5, LBX1, LDHAL6B, LDHB, LEF1, LEP, LEPR, LGALS2, LGR6, LHCGR, LIMD2
LIPE, LLGL1, LLGL2, LMF2, LONRF3, LOXL2, LPAR1, LRBA, LRRC7, LRRFIP1, LSP1, LZTS2, MACF1, MAGEA1, MAGEA4, MAGEC2, MAGED2, MAGEE1, MAGOHB, MAL, MAMDC4, MANEA, MAOA, MAP2K4, MAP2K7, MAP3K1, MAP3K13, MAP3K6, MAP7D2, MCF2L2, MCOLN1, MDM2, MDM4, MECOM, MED12, MED14, MED28, MEIS1, METTL6, MFAP5, MFGE8, MFSD9, MIA2, MICAL1, MICALL1, MIF, MKI67, MME, MMP1, MMP10
MMP14, MMP2, MMP3, MMP9, MOSPD1, MPLKIP, MRE11, MROH7, MRPL13, MRPL19, MRPL9, MRPS22, MRPS23, MRPS28, MRPS7, MSH6, MSI1, MST1, MT3, MTDH, MTHFR, MTMR3, MTMR8, MTR, MYH1, MYH9, MYOD1, N4BP2, NAA25, NAT2, NBN, NCOA1, NCOA2, NCOA3, NCOA6, NCOR1, NDRG1, NDUFA2, NDUFA3, NDUFA8, NDUFS3, NEDD4, NET1, NF1, NF2, NFKBIA, NFYC, NHS, NID2, NIP7
NIPBL, NLE1, NLRC5, NLRP14, NLRP8, NLRP9, NMBR, NME8, NOA1, NOP9, NOS2, NOS3, NOTCH1, NOTCH2, NOTCH3, NOTCH4, NPBWR1, NQO1, NQO2, NR2F1, NR2F6, NRCAM, NRG1, NRIP1, NSD2, NSMCE2, NSUN6, NUDT2, NUP133, NUP214, NUP98, OBSCN, OCA2, OCLN, OLA1, OR12D3, OR1N1, OSBPL11, OSTC, OTOF, OTOGL, OXSM, P3H2, PABPC1, PACC1, PADI3, PAEP, PAK1, PALB2, PANX2
PARP1, PBRM1, PCDH20, PCDH8, PCDHB15, PCDHGB6, PDCD4, PDCD6, PDE2A, PDGFA, PDLIM7, PDPK1, PDZD4, PDZK1, PER1, PER2, PER3, PFKFB4, PGBD3, PGR, PHB1, PHF7, PHGDH, PHKB, PIGS, PIK3CA, PIK3CB, PIK3R4, PIM1, PIN1, PKDREJ, PLA2G4A, PLCB1, PLD2, PLEKHA8, PLOD1, PLS3, PLXNB1, PNLIPRP1, POLH, POLR2F, POP1, POU2F1, PPA1, PPARGC1B, PPHLN1, PPM1D, PPM1E, PPM1F, PPP1R12B
PPP1R3A, PRC1, PRDX5, PRICKLE3, PRKAA1, PRKAA2, PRODH, PRPS1, PRRC2A, PRRG1, PRRT1, PTEN, PTGS1, PTGS2, PTHLH, PTPN14, PTPRC, PTPRD, PURG, PUS1, PXDC1, RAC2, RAD51, RAD51B, RAD51C, RAD54L, RAF1, RALYL, RANBP1, RAP1GAP, RAPH1, RARA, RARB, RARG, RASAL2, RASGRF2, RASL10B, RB1, RB1CC1, RBM3, RCE1, RECQL, RELA, REPS2, RFC4, RFX2, RGL1, RGS2, RHD, RIBC2
RIF1, RNF115, RNF149, RNF182, ROBO1, ROR1, RPL23A, RPL31, RPRD1A, RPS4X, RPS6, RPS6KA3, RPS6KB2, RPS7, RPS8, RPS9, RRAD, RRP9, RSPO3, RTP1, RUFY1, RUSF1, RXRB, SBNO1, SCARF2, SCGB3A2, SCNN1B, SCP2, SEMA3A, SEMA5B, SERPINB2, SERPINB5, SERPINE2, SETBP1, SETD2, SFRP1, SFRP2, SFRP5, SGK3, SH2D3A, SHMT1, SHROOM2, SIK3, SIM1, SIPA1L1, SIRT1, SIX4, SKIC2, SLAMF1, SLC17A6
SLC22A9, SLC25A51, SLC28A1, SLC2A1, SLC2A10, SLC2A2, SLC2A5, SLC35A2, SLC39A12, SLC39A6, SLC5A5, SLC67A1, SLC6A3, SLC6A5, SLC7A7, SLC8A3, SLC9A2, SLCO1B1, SLCO2B1, SMARCAL1, SMARCD1, SMC6, SMOX, SNAI1, SNAI2, SNCG, SOD2, SORBS1, SORCS1, SORL1, SP110, SPAG6, SPAST, SPATA21, SPEN, SPOCD1, SPP1, SPTAN1, SPTLC1, SRARP, SRC, SREBF2, SRGAP3, SRSF1, SSNA1, STARD8, STAT1, STAT3, STAT4, STAT5A
STC2, STMN1, STPG1, STRBP, STX12, STX5, SULF2, SURF1, SUSD3, SUV39H2, SYNE1, SYNE2, SYNJ2, SYT3, TACC2, TAFA4, TANK, TAS2R13, TAX1BP1, TBC1D9B, TBX3, TBXAS1, TCF7L1, TCL1B, TCP1, TECTA, TEK, TEKT4, TENM1, TERT, TESK1, TFAP2A, TFAP2D, TFPI2, TFRC, TGM2, THBS1, THBS3, THEMIS2, THOC5, TICAM1, TIMELESS, TLE3, TLL1, TMED1, TMEM125, TMEM161A, TMEM25, TMEM39A, TMPRSS6
TMTC4, TNF, TNFSF10, TNIP1, TNS1, TOP1, TOP2A, TOR1AIP1, TOX3, TP53, TP53BP2, TP53I3, TP73, TPM4, TPTE, TRAPPC12, TRAPPC8, TREM1, TREML1, TRERF1, TRIM29, TRIML1, TRMT10A, TRMT2A, TRPC4, TSC22D4, TSG101, TSPAN4, TTC3, TUBB3, TXNDC15, TYMS, UBE2C, UBR4, UGT1A9, UMPS, UNC45B, UPK1B, UQCC1, USP54, UTP20, UTS2R, VDR, VEGFB, VEGFC, VIM, VPS13B, VPS39, VPS72, VWF
WARS1, WBP4, WDCP, WDR53, WDR88, WFDC1, WNK1, WNT10B, WT1, WWOX, XBP1, XDH, XIRP1, XRCC2, XRCC3, YAP1, YBX1, YY2, ZBTB3, ZC3H11A, ZCCHC14, ZDHHC4, ZEB1, ZEB2, ZFP64, ZFYVE26, ZMIZ1, ZNF22, ZNF25, ZNF277, ZNF281, ZNF318, ZNF365, ZNF366, ZNF432, ZNF436, ZNF438, ZNF532, ZNF541, ZNF546, ZNF569, ZNF644, ZNF646, ZNF668, ZNF75A, ZNHIT2